# ohsC

Organism: Escherichia coli K-12 MG1655
Source: sRNATarBase 3

Repressed targets (1):
- shoB, toxic peptide ShoB: mRNA target

Regulator gene: ncRNA
